lats1 (ZFIN:ZDB-GENE-050523-2)
GO-CAM causal activity model. Organism: Danio rerio.

Annotated activities:
- lats1 acts causally upstream of or within convergent extension involved in gastrulation [mutant phenotype: PMID 19842174]